# LAMB1
Organism: Homo sapiens
Identifier: P07942
Protein name: Laminin subunit beta-1

Regulation collected from pathway and interaction resources:
DAG1 (Dystroglycan 1) acts on LAMB1 [Baccin2019; PMID 1741056]
Signalling regulators without a cited paper, each activates LAMB1: CASP3, CASP7, EGF, EGFR, PRKCA [Wang]
AR (Androgen receptor) regulates transcription of LAMB1 [HTRIdb; PMID 20610535]
FOSB+JUN complex induces transcription of LAMB1 [ExTRI, NTNU.Curated; PMID 8645318]
FOSB+JUNB complex induces transcription of LAMB1 [ExTRI, NTNU.Curated; PMID 8645318]
FOSB+JUND complex induces transcription of LAMB1 [ExTRI, NTNU.Curated; PMID 8645318]
FOSL1+JUN complex induces transcription of LAMB1 [ExTRI, NTNU.Curated; PMID 8645318]
FOSL1+JUNB complex induces transcription of LAMB1 [ExTRI, NTNU.Curated; PMID 8645318]
FOSL1+JUND complex induces transcription of LAMB1 [ExTRI, NTNU.Curated; PMID 8645318]
FOSL2+JUN complex induces transcription of LAMB1 [ExTRI, NTNU.Curated; PMID 8645318]
FOSL2+JUNB complex induces transcription of LAMB1 [ExTRI, NTNU.Curated; PMID 8645318]
FOSL2+JUND complex induces transcription of LAMB1 [ExTRI, NTNU.Curated; PMID 8645318]
FOS+JUN complex induces transcription of LAMB1 [ExTRI, NTNU.Curated; PMID 8645318]
FOS+JUNB complex induces transcription of LAMB1 [ExTRI, NTNU.Curated; PMID 8645318]
FOS+JUND complex induces transcription of LAMB1 [ExTRI, NTNU.Curated; PMID 8645318]
JUN complex induces transcription of LAMB1 [ExTRI, NTNU.Curated; PMID 8645318]
JUN (Transcription factor Jun) induces transcription of LAMB1 [NTNU.Curated; PMID 8645318]
JUNB complex induces transcription of LAMB1 [ExTRI, NTNU.Curated; PMID 8645318]
JUNB+JUND complex induces transcription of LAMB1 [ExTRI, NTNU.Curated; PMID 8645318]
JUND complex induces transcription of LAMB1 [ExTRI, NTNU.Curated; PMID 8645318]
JUN+JUNB complex induces transcription of LAMB1 [ExTRI, NTNU.Curated; PMID 8645318]
JUN+JUND complex induces transcription of LAMB1 [ExTRI, NTNU.Curated; PMID 8645318]
NANOG (Homeobox protein NANOG) represses transcription of LAMB1 [ReMap, SIGNOR, TRRUST, DoRothEA confidence A; PMID 15983365]
NR3C1 (Glucocorticoid receptor) induces transcription of LAMB1 [ExTRI, NTNU.Curated; PMID 8869109]
SSB (Lupus La protein) induces transcription of LAMB1 [TRRUST; PMID 21896617]
Transcription factors without a cited paper, each regulates transcription of LAMB1: TFAP2A [ReMap, RegNetwork, TRED, DoRothEA confidence B]
Binding partners, no direction known: ATXN7L2 [HPRD, SPIKE; PMID 16713569]; CACNA1A [InnateDB, Lit-BM-17; PMID 21078624]; COL6A1 [HPRD, SPIKE; PMID 10407855, 16713569]; GFI1B [HPRD, SPIKE; PMID 16713569]; LAMA1 [Cui2007, NetPath, Wang; PMID 7721947]; LAMA2 [NetPath, Wang; PMID 7721947]; LAMA4 [ACSN, Wang; PMID 10809728]; LAMA5 [HINT, NetPath, Wang; PMID 28879238, 34188035, 11733063]; LAMB1 [HINT, NetPath; PMID 28879238, 11733063, 7721947]; LAMC1 [ACSN, Cui2007, HINT, Lit-BM-17, NetPath, Wang; PMID 10809728, 17517882, 28879238, 34188035, 36658135, 11733063, 7721947]; TGFB1 [SPIKE; PMID 20936779]

Intercellular roles and location: adhesion, ecm, extracellular, intracellular, ligand, matrix adhesion, secreted
NetPath pathways: Alpha6 Beta4 Integrin